Organism: Colwellia psychrerythraea (strain 34H / ATCC BAA-681) (Vibrio psychroerythus)

Sub-pathway: L-isoleucine from 2-oxobutanoate
Step 2 of 4: Ketol-acid reductoisomerase (NADP(+)), gene ilvC (CPS_4839), UniProt Q47UP4, EC 1.1.1.86
  (2R)-2,3-dihydroxy-3-methylbutanoate + NADP(+) = (2S)-2-acetolactate + NADPH + H(+) [RHEA:22068]
  (2R,3R)-2,3-dihydroxy-3-methylpentanoate + NADP(+) = (S)-2-ethyl-2-hydroxy-3-oxobutanoate + NADPH + H(+) [RHEA:13493]
  Cofactors: Mg(2+)
  Evidence for the pathway: by sequence model
Step 3 of 4: Dihydroxy-acid dehydratase, gene ilvD (CPS_4846), UniProt Q47UN7, EC 4.2.1.9
  (2R)-2,3-dihydroxy-3-methylbutanoate => 3-methyl-2-oxobutanoate + H2O [RHEA:24809]
  (2R,3R)-2,3-dihydroxy-3-methylpentanoate => (S)-3-methyl-2-oxopentanoate + H2O [RHEA:27694]
  Cofactors: [2Fe-2S] cluster, Mg(2+)
  Evidence for the pathway: by sequence model

Pathway: L-isoleucine biosynthesis (amino-acid biosynthesis) in Colwellia psychrerythraea (strain 34H / ATCC BAA-681) (Vibrio psychroerythus).
